Source: MetaCyc pathway diagram

Processes:
1. H+ + 4-aminophenol + H2O => hydroquinone + ammonium
2. hydroquinone => hydroxyquinol
3. O2 + hydroxyquinol => 2 H+ + 2-maleylacetate
   catalysed by: TftH; PnpC; GraB; cg1311; TsdC; cg3385; NpcC; 1,2,4-trihydroxybenzene 1,2-dioxygenase (inhibited by Hg2+, EDTA, 2,2'-dipyridyl, Mg2+, Ag+, o-phenanthroline, azide)
4. 2-maleylacetate + H+ + NAD(P)H => 3-oxoadipate + NAD(P)+
   catalysed by: MacA; ClcE; PcpE; PnpE; TcbF; maleylacetate reductase 1; TftE; maleylacetate reductase; LinF; TcpD

Pathway name: 4-aminophenol degradation

Identifier: PWY-7081
